RHEA:68480: (2R)-2-hydroperoxyhexadecanoate + H(+) = pentadecanal + CO2 + H2O

Left side:
- (2R)-2-hydroperoxyhexadecanoate: CHEBI:149616; formula C16H31O4, charge -1; SMILES CCCCCCCCCCCCCC[C@@H](OO)C(=O)[O-]
- H(+) [hydron]: CHEBI:15378; formula H, charge 1; SMILES [H+]
Right side:
- pentadecanal: CHEBI:17302; formula C15H30O, charge 0; SMILES CCCCCCCCCCCCCCC=O
- CO2 [carbon dioxide]: CHEBI:16526; formula CO2, charge 0; SMILES O=C=O
- H2O [water]: CHEBI:15377; formula H2O, charge 0; SMILES O
Reaction SMILES (left to right): CCCCCCCCCCCCCC[C@@H](OO)C(=O)[O-].[H+]>>[H]C(=O)CCCCCCCCCCCCCC.O=C=O.[H]O[H]
Status: approved, chemically balanced.
Comment: This reaction can occur spontaneously.
Specific form of: a (2R)-2-hydroperoxy fatty acid + H(+) = a fatty aldehyde + CO2 + H2O (RHEA:68476)

Literature: PMID:10455113, PMID:10938370, PMID:11909851
